Curated chemical-gene interactions, Comparative Toxicogenomics Database
Organism: Rattus norvegicus

The compound results in increased expression of protein:
- Actr3, Anxa6, Arhgdia, Capg, Msn, Park7, Pitpna, Psme1, S100a6, Septin2, Stip1 (PMID 17488504)
- Cdkn1a (PMID 10926548)

The compound results in decreased expression of protein:
- Ddah2, Ldhb, Pdhb, Tagln2 (PMID 17488504)
- Ccl2 (PMID 11053056)
- Des (PMID 9111513)
- Fgf2 (PMID 8441232)

The compound affects the expression of protein:
- S100a1, S100a6, S100b (PMID 12186470)
- Pdgfb (PMID 8441232)

The compound results in decreased expression of mRNA:
- Fos, Myc (PMID 2099192)
- Tgfb1 (PMID 15149336)

The compound results in decreased activity of protein:
- F10 (PMID 8950779)

The compound affects the activity of protein:
- Fgf2 (PMID 15232299)

Interactions in context:
- the compound inhibits the reaction [[Lipopolysaccharides co-treated with Ranitidine] results in increased expression of ACKR3 mRNA] (PMID 16401727)
- the compound analog inhibits the reaction [Carbon Tetrachloride results in increased expression of ACTA2 protein] (PMID 16904936)
- the compound inhibits the reaction [[Lipopolysaccharides co-treated with Ranitidine] results in increased expression of ADAMTS1 mRNA] (PMID 16401727)
- the compound inhibits the reaction [AGT protein affects the localization of Calcium] (PMID 21613610)
- the compound inhibits the reaction [FGF1 protein results in increased phosphorylation of AKT1 protein] (PMID 14966081)
- the compound inhibits the reaction [FGF2 protein results in increased phosphorylation of AKT1 protein] (PMID 14966081)
- the compound inhibits the reaction [[Lipopolysaccharides co-treated with Ranitidine] results in increased expression of ATP1B1 mRNA] (PMID 16401727)
- the compound affects the reaction [Methacholine Chloride affects the reaction [CACNA1E protein results in increased transport of Barium]] (PMID 12663092)
- the compound promotes the reaction [Doxorubicin results in increased cleavage of CASP3 protein] (PMID 30377735)
- Lithium Chloride inhibits the reaction [the compound promotes the reaction [Doxorubicin results in increased cleavage of CASP3 protein]] (PMID 30377735)
- the compound inhibits the reaction [[Lipopolysaccharides co-treated with Ranitidine] results in increased expression of CSF3 mRNA] (PMID 16401727)
- the compound promotes the reaction [Doxorubicin results in decreased expression of CTNNB1 protein] (PMID 30377735)
- Lithium Chloride inhibits the reaction [the compound promotes the reaction [Doxorubicin results in decreased expression of CTNNB1 protein]] (PMID 30377735)
- the compound inhibits the reaction [endotoxin, Escherichia coli results in increased expression of CXCL10 mRNA] (PMID 31813902)
- the compound inhibits the reaction [[Lipopolysaccharides co-treated with Ranitidine] results in increased expression of CXCL2 mRNA] (PMID 16401727)
- the compound inhibits the reaction [Ranitidine promotes the reaction [Lipopolysaccharides results in increased expression of CXCL2 protein]] (PMID 16401727)
- the compound inhibits the reaction [EDN1 protein results in increased abundance of Calcium] (PMID 1443220)
- the compound inhibits the reaction [EDN1 protein results in increased abundance of Inositol 1,4,5-Trisphosphate] (PMID 1443220)
- the compound inhibits the reaction [[Lipopolysaccharides co-treated with Ranitidine] results in increased expression of EGLN3 mRNA] (PMID 16401727)
- the compound affects the reaction [FGF1 protein binds to FGFR4 protein] (PMID 10336501)
- [the compound binds to FGFR2 protein alternative form] which binds to FGF1 protein (PMID 10860838)
- the compound inhibits the reaction [FGF1 protein results in increased phosphorylation of MAP2K1 protein] (PMID 14966081)
- the compound inhibits the reaction [FGF1 protein results in increased phosphorylation of MAP2K2 protein] (PMID 14966081)
- the compound inhibits the reaction [FGF1 protein results in increased phosphorylation of MAPK1 protein] (PMID 14966081)
- the compound inhibits the reaction [FGF1 protein results in increased phosphorylation of MAPK3 protein] (PMID 14966081)
- the compound promotes the reaction [FGF1 protein results in increased expression of FGF1 protein] (PMID 8576258)
- the compound affects the reaction [FGF2 protein binds to FGFR4 protein] (PMID 10336501)
- [the compound binds to FGFR2 protein alternative form] which binds to FGF2 protein (PMID 10860838)
- the compound inhibits the reaction [FGF2 protein results in increased phosphorylation of MAP2K1 protein] (PMID 14966081)
- the compound inhibits the reaction [FGF2 protein results in increased phosphorylation of MAP2K2 protein] (PMID 14966081)
- the compound inhibits the reaction [FGF2 protein results in increased phosphorylation of MAPK1 protein] (PMID 14966081)
- the compound inhibits the reaction [FGF2 protein results in increased phosphorylation of MAPK3 protein] (PMID 14966081)
- [the compound binds to FGFR2 protein alternative form] which binds to FGF7 protein (PMID 10860838)
- the compound inhibits the reaction [4-O-methyl-12-O-tetradecanoylphorbol 13-acetate results in increased expression of FOS mRNA] (PMID 2099192)
- the compound inhibits the reaction [Inositol 1,4,5-Trisphosphate results in increased expression of GATA4 protein] (PMID 16259952)
- the compound inhibits the reaction [Diclofenac promotes the reaction [endotoxin, Escherichia coli results in increased activity of GPT protein]] (PMID 31813902)
- the compound inhibits the reaction [[Lipopolysaccharides co-treated with Ranitidine] results in increased expression of GZMB mRNA] (PMID 16401727)
- the compound inhibits the reaction [endotoxin, Escherichia coli results in increased expression of HMOX1 mRNA] (PMID 31813902)
- the compound inhibits the reaction [[Lipopolysaccharides co-treated with Ranitidine] results in increased expression of IGSF10 mRNA] (PMID 16401727)
- the compound inhibits the reaction [[Lipopolysaccharides co-treated with Ranitidine] results in increased expression of IL6 mRNA] (PMID 16401727)
- the compound inhibits the reaction [[Lipopolysaccharides co-treated with Ranitidine] results in increased expression of KLF4 mRNA] (PMID 16401727)
- [etofibrate co-treated with the compound] results in increased secretion of LPL protein (PMID 3179329)
- the compound inhibits the reaction [Inositol 1,4,5-Trisphosphate results in increased expression of NFATC3 protein] (PMID 16259952)
- the compound promotes the reaction [Doxorubicin results in increased cleavage of PARP1 protein] (PMID 30377735)
- the compound inhibits the reaction [[Lipopolysaccharides co-treated with Ranitidine] results in increased expression of PTGS2 mRNA] (PMID 16401727)
- the compound inhibits the reaction [[Lipopolysaccharides co-treated with Ranitidine] results in increased expression of RAC1 mRNA] (PMID 16401727)
- the compound inhibits the reaction [Ranitidine promotes the reaction [Lipopolysaccharides results in increased expression of SERPINE1 protein]] (PMID 16401727)
- the compound promotes the reaction [[Famotidine co-treated with Lipopolysaccharides] results in increased expression of SERPINE1 protein] (PMID 16401727)
- the compound promotes the reaction [Doxorubicin results in increased secretion of SFRP1 protein] (PMID 30377735)
- the compound inhibits the reaction [[Lipopolysaccharides co-treated with Ranitidine] results in increased expression of SLC5A3 mRNA] (PMID 16401727)
- the compound inhibits the reaction [[Lipopolysaccharides co-treated with Ranitidine] results in increased expression of SLK mRNA] (PMID 16401727)
- the compound inhibits the reaction [[Lipopolysaccharides co-treated with Ranitidine] results in increased expression of TFRC mRNA] (PMID 16401727)

Effects on cell and tissue processes:
- the compound inhibits the reaction [Hydrogen Peroxide results in increased apoptotic DNA fragmentation], in Mesangial Cells (PMID 10469363)
- the compound inhibits the reaction [Hydrogen Peroxide results in increased apoptotic DNA fragmentation], in Fibroblasts, Cell Line (PMID 10469363)
- the compound inhibits the reaction [pyrrolidine dithiocarbamic acid results in increased apoptotic DNA fragmentation], in Mesangial Cells (PMID 10469363)
- the compound inhibits the reaction [Staurosporine results in increased apoptotic DNA fragmentation], in Mesangial Cells (PMID 10469363)
- the compound results in decreased apoptotic DNA fragmentation, in Hepatocytes, Cells, Cultured (PMID 8363607)
- the compound inhibits the reaction [Hydrogen Peroxide results in increased apoptotic process], in Mesangial Cells (PMID 10469363)
- the compound inhibits the reaction [Hydrogen Peroxide results in increased apoptotic process], in Fibroblasts, Cell Line (PMID 10469363)
- the compound inhibits the reaction [pyrrolidine dithiocarbamic acid results in increased apoptotic process], in Mesangial Cells (PMID 10469363)
- the compound inhibits the reaction [Staurosporine results in increased apoptotic process], in Mesangial Cells (PMID 10469363)
- the compound results in decreased apoptotic process, in Podocytes (PMID 10469363)
- the compound results in decreased apoptotic process, in Hepatocytes, Cells, Cultured (PMID 8363607)
- the compound inhibits the reaction [2,2',3,5',6-pentachlorobiphenyl affects calcium ion homeostasis], in Cerebral Cortex, Microsomes (PMID 30056177)
- the compound inhibits the reaction [2,2',4,4'-tetrabromodiphenyl ether affects calcium ion homeostasis], in Cerebral Cortex, Microsomes (PMID 30056177)
- the compound inhibits the reaction [6-OH-BDE-47 affects calcium ion homeostasis], in Cerebral Cortex, Microsomes (PMID 30056177)
- the compound inhibits the reaction [Chlorpyrifos affects calcium ion homeostasis], in Cerebral Cortex, Microsomes (PMID 30056177)
- the compound results in decreased cell cycle, in Lung, Pericytes (PMID 10926548)
- [FGF1 protein co-treated with the compound] results in increased cell differentiation, in PC12 Cells (PMID 8576258)
- the compound inhibits the reaction [Glucose results in increased cell population proliferation], in Peritoneum, Fibroblasts, Cells, Cultured (PMID 10406546)
- the compound inhibits the reaction [PTN protein results in decreased cell population proliferation], in Limb Buds, Mesoderm (PMID 8812110)
- the compound inhibits the reaction [PTN protein results in decreased cell population proliferation], in Limb Buds, Epithelial Cells (PMID 8812110)
- the compound inhibits the reaction [Trimeresurus venoms results in increased cell population proliferation], in Mesangial Cells (PMID 3875292)
- the compound results in decreased cell population proliferation, in Lung, Pericytes (PMID 10926548)
- the compound results in decreased cell population proliferation, in Mesangial Cells (PMID 1450368, 8441232)
- the compound results in decreased cell population proliferation, in Liver, Hepatocytes, Cell Line, Tumor (PMID 1891763)
- the compound results in decreased cell population proliferation, in Muscle, Smooth, Vascular, Cells, Cultured (PMID 2099192)
- the compound results in decreased cell population proliferation, in Muscle, Smooth, Vascular (PMID 2339120, 7612053)
- the compound results in decreased cell population proliferation, in Myocytes, Smooth Muscle, Cells, Cultured (PMID 7012450)
- the compound results in decreased cell population proliferation, in Mesangial Cells, Cells, Cultured (PMID 4037068)
- the compound results in decreased cell population proliferation, in Fibroblasts, Cells, Cultured (PMID 7012450)
- the compound results in increased cell population proliferation, in Myocytes, Smooth Muscle, Cells, Cultured (PMID 7012450)
- [soybean oil, phospholipid emulsion co-treated with the compound] results in decreased glycolytic process (PMID 9124337)
- the compound results in decreased histamine secretion mediated by immunoglobulin, in Mast Cells, Cells, Cultured (PMID 19467809)
- the compound results in decreased leukocyte degranulation, in Mast Cells (PMID 10736429)
- the compound results in decreased leukocyte tethering or rolling, in Mesentery, Blood Vessels (PMID 9384507)
- the compound results in decreased leukocyte tethering or rolling, in Brain, Venules (PMID 9390654)
- the compound results in increased lipid catabolic process (PMID 3620486)
- the compound results in decreased neutrophil activation, in Liver, Neutrophils (PMID 10673075)
- the compound inhibits the reaction [endotoxin, Escherichia coli promotes the reaction [Diclofenac results in increased positive regulation of mitochondrial membrane permeability]], in Liver, Mitochondria (PMID 31813902)
- the compound inhibits the reaction [NPPA protein results in increased positive regulation of urine volume], in Urine (PMID 2971357)
- the compound results in decreased regulation of blood pressure, in Cardiovascular System (PMID 1443220, 7106935, 9154655)
- the compound promotes the reaction [Doxorubicin affects regulation of mitochondrial membrane potential], in Myocytes, Cardiac, Cells, Cultured (PMID 30377735)
- the compound inhibits the reaction [NPPA protein results in increased renal sodium excretion], in Urine (PMID 2971357)
- the compound inhibits the reaction [endotoxin, Escherichia coli results in increased succinate dehydrogenase (ubiquinone) activity], in Liver, Mitochondria (PMID 31813902)

Compound: Heparin (MeSH D006493)
